Genes involved in the leukocyte transendothelial migration and Toll-like receptor signaling pathways
Leukocyte transmigration into tissue-engineered constructs is influenced by endothelial cells through Toll-like receptor signaling. Sushma Bartaula-Brevik, et al. Stem Cell Res Ther. 2014;5(6):143. PMC4445275, Figure 1

Genes involved in the leukocyte transendothelial migration and Toll-like receptor signaling pathways. The over-represented gene lists were submitted to the Database for Annotation, Visualization, and Integrated Discovery (DAVID) [], and 24 genes were involved in the Toll-like receptor signaling pathway (A), whereas seven genes were involved in the leukocyte transendothelial migration pathway (B). Upregulated genes are labeled with a red star, and downregulated genes are labeled with a black star.

Candidate Homo sapiens genes, from OCR of the figure and alias matching: FADD, LBP, CD14, TAB2, TAM, 100187907, CTSK, TEC, VASP, AR
